MNXR102882: Phospholipase A2 (C16:0,C18:2)

Reaction: (9Z,12Z)-octadecadienoate + Lysophosphatidylcholine (homo sapiens, C16:0) cytosol = Phosphatidylcholine (homo sapiens, C16:0, C18:2) + H2O
Not balanced or not checked.

The same reaction in each source database:
- BiGG PLA2_2_16_0_18_2 (Phospholipase A2 (C16:0,C18:2)): H+ + Linoleic acid (all cis C18:2) n-6 + Lysophosphatidylcholine (homo sapiens, C16:0) cytosol = H2O H2O + Phosphatidylcholine (homo sapiens, C16:0, C18:2)
